# ZNF596
Organism: Homo sapiens
Identifier: Q8TC21
Protein name: Zinc finger protein 596

Regulation collected from pathway and interaction resources:
FOXP3 (Forkhead box protein P3) regulates transcription of ZNF596 [HTRIdb; PMID 20554955]
Transcription factors without a cited paper, each regulates transcription of ZNF596: STAT1 [KEGG, PAZAR, DoRothEA confidence A]

Intercellular roles and location: intracellular